Capn2 (MGI:MGI:88264)
Organism: Mus musculus
Type: Gene Ontology causal activity model

Annotated activities:
- Capn2 has calcium-dependent cysteine-type endopeptidase activity [PMID 10825211]
- Capn2 has calcium-dependent cysteine-type endopeptidase activity; input Lamp2 [PMID 22555453]
- Capn2 acts causally upstream of or within blastocyst development (results in development of 4-8 cell stage embryo) [PMID 16433929]
- Capn2 acts causally upstream of or within myoblast fusion [PMID 10949052]
- Capn2 has peptidase activity; input Selenok; occurs in bone marrow macrophage [PMID 21849499]
Other statements:
- Capn2 (located in chromatin) [PMID 18415939]
- Capn2 (located in cytoplasm) [PMID 18415939]
- Capn2 (located in cytosol (part of mammary gland)) [PMID 22555453]
- Capn2 (located in lysosome (part of mammary gland)) [PMID 22555453]
- Capn2 (located in nucleus) [PMID 18415939]